APTX (aprataxin)
Homo sapiens, PhosphoSitePlus regulatory sites

Protein type: C2H2-type zinc finger protein; DNA repair, damage; EC 3.-.-.-; Nucleolus; Phosphatase (non-protein); RNA-binding
UniProt: Q7Z2E3

Modified sites with a known effect (1):
- T125 phosphorylation: AKNPGLEtHRKRKRS | function: molecular association, regulation; intracellular localization | process: apoptosis, altered | protein binding: KPNA1 (disrupted) | PMID 19561170
